PSME3 (Homo sapiens): relations recorded in Comparative Toxicogenomics Database
Pathway Commons computed the links between genes from records about chemicals. Many just mean that two genes share a chemical or a treatment in the cited papers.

PSME3 controls expression of CDKN1A [PMID 31645432].
PSME3 has its expression controlled by FGF2 [PMID 37664457]; NOG [PMID 27188386]; PIK3CA [PMID 20453058].
PSME3 has its state changed by ADIPOQ [PMID 19081562, 27156127]; AKR1C3 [PMID 19010312, 20036328, 27156127]; AQP7 [PMID 11972053, 32406909]; AQP9 [PMID 11972053, 19341753, 32406909]; AS3MT [PMID 28537708, 32406909]; BMP15 [PMID 22366471, 27156127]; BMP2 [PMID 23313114, 27156127]; CGA [PMID 19501113, 20378682, 22451503, 27156127]; CGB3 [PMID 8263139, 18191855, 19368227, 20130263, 22429990, 22461451 and 2 more]; CGB5 [PMID 8263139, 18191855, 19368227, 20130263, 22429990, 22461451 and 2 more]; CGB8 [PMID 8263139, 18191855, 19368227, 20130263, 22429990, 22461451 and 2 more]; COMT [PMID 15288375, 27156127]; CTSL [PMID 23968587, 32406909]; CYP19A1 [PMID 9435150, 16024248, 16030167, 16054388, 16569475, 21259292 and 4 more]; CYP1A1 [PMID 27156127, 31374317]; CYP2C19 [PMID 9714305, 27156127]; ESR1 [PMID 16061840, 27156127]; ESRRA [PMID 20351196, 27156127]; FGF8 [PMID 27156127]; FGF9 [PMID 22798350, 27156127]; FSHB [PMID 8263139, 17028438, 18535249, 19081562, 19501113, 22067323 and 12 more]; GDF9 [PMID 22366471, 27156127]; GSTO1 [PMID 16930657, 32406909]; HSD17B1 [PMID 16054388, 18855374, 27156127]; HSD17B12 [PMID 16166196, 17280614, 17641292, 27156127].
PSME3 has its state changed by HSD17B2 [PMID 16054388, 27156127]; HSD17B4 [PMID 16054388, 27156127]; HSD17B7 [PMID 16054388, 27156127]; IGF1 [PMID 17656051, 19081562, 21239528, 21315524, 22798350, 23152920 and 2 more]; IGF2 [PMID 24055520, 27156127]; LHB [PMID 8263139, 19394185, 23433069, 27156127]; NAMPT [PMID 23315983, 27156127]; OGA; PNP [PMID 12928150, 19248796, 32406909]; PRL [PMID 2943108, 12650681, 27156127]; SLCO1B1 [PMID 16479312, 32406909]; SULT1E1 [PMID 27156127]; TGFB1 [PMID 18635743, 27156127]; TNF [PMID 16030167, 27156127].
PSME3 is affected by 17beta-estradiol [PMID 27156127, 31614463]; 17beta-hydroxy-17-methylestra-4,9,11-trien-3-one [PMID 17152098]; 2,2',4,4'-Tetrabromodiphenyl ether [PMID 31675489]; 2,4,6-tribromophenol [PMID 31675489]; 2,4-dibromophenyl 2,4,6-tribromophenyl ether [PMID 31675489]; 3,3',5,5'-tetrabromobisphenol A [PMID 31675489]; Arsenic Trioxide [PMID 19364129]; CGP 52608 [PMID 28238834]; Chitosamine [PMID 21697645]; Delta(9)-tetrahydrocannabinol [PMID 29691375]; Glucosamine [PMID 21697645]; Lactic Acid [PMID 30851411]; T-2 toxin [PMID 34581912]; aflatoxin B1 [PMID 27153756]; arsenite(3-) [PMID 32406909]; atrazine [PMID 22378314]; benzo[a]pyrene [PMID 20097212, 27901495]; bisphenol A [PMID 25181051, 29275510, 31675489, 33221593, 37567409]; cadmium dichloride [PMID 26220685]; caffeine [PMID 11793227]; cisplatin [PMID 27594783]; cobalt dichloride [PMID 19320972, 19376846]; copper(II) sulfate [PMID 20599845]; decabromodiphenyl ether [PMID 31675489]; dicrotophos [PMID 28302478].
PSME3 is affected by dorsomorphin [PMID 27188386]; enzyme inhibitor [PMID 23301498]; ethyl methanesulfonate [PMID 23649840]; folic acid [PMID 21867686]; formaldehyde [PMID 23649840]; ivermectin [PMID 32959892]; methyl methanesulfonate [PMID 23649840]; nickel atom [PMID 24768652, 25583101]; ozone [PMID 35430440]; paracetamol [PMID 11793227]; potassium dichromate [PMID 20332019]; pterostilbene [PMID 24936659]; sodium arsenite [PMID 34032870]; sodium dodecyl sulfate [PMID 20332019]; thioacetamide [PMID 11793227]; titanium dioxide [PMID 30910687]; tunicamycin [PMID 29453283]; valproic acid [PMID 23179753, 25192806, 25979313, 26272509, 27188386, 29154799].
PSME3 is in a complex with ESR1; G3BP1; RORA.